Reaction: all-trans-lycopene + 2 a reduced two electron carrier = all-trans-zeta-carotene + 2 Acceptor
Not balanced or not checked.

The same reaction in each source database:
- MetaCyc: all-trans-zeta-carotene + 2 an oxidized electron carrier => all-trans-lycopene + 2 a reduced two electron carrier
- ModelSEED: zeta-Carotene + 2 Acceptor = Lycopene + 2 Donor-H2

Names: Crtlb; 2-step phytoene desaturase (ambiguous); CrtI (ambiguous); RXN-12411.c; all-trans-zeta-carotene desaturase; all-trans-zeta-carotene:acceptor oxidoreductase; phytoene desaturase (ambiguous); two-step phytoene desaturase (ambiguous)
EC numbers: 1.3.99.26 (all-trans-zeta-carotene desaturase)
Source identifiers: MetaCyc RXN-12411, ModelSEED rxn22877
MetaNetX MNXR117533
